Regulator: XBP1 (X-box binding protein 1)
Species: Homo sapiens
Database: CollecTRI2
Regulator class: DNA-binding transcription factor
Content: signed links from curated resources and from text mining of abstracts (ExTRI2); counts in brackets are statements of an increase or a decrease

Activated targets (195):
- ABCB1: ExTRI2; PMID 32061752
- ABCC1 (ATP binding cassette subfamily C member 1 (ABCC1 blood group)): ExTRI2; PMID 32061752
- ABCG2: ExTRI2; PMID 32061752
- ACACA: ExTRI2; PMID 29380937
- ACSL3: ExTRI2; PMID 33222186
- ACTN2: ExTRI2; PMID 32451822
- ADAM10: ExTRI2 (5 up, 0 down); PMID 24165480, 28624220
- AGER: ExTRI2; PMID 22504285
- AGR2: ExTRI2; PMID 31128106
- AKT1: ExTRI2 (5 up, 0 down); PMID 34195232, 19412428, 24786832, 31077568
- ASNS: ExTRI2; PMID 18840095
- ATF3: ExTRI2; PMID 33749723
- ATF4: ExTRI2 (10 up, 0 down); PMID 32888357, 33749723, 23485394, 19561079, 26134454, 14742429, 26584763, 35752087 and 1 more
- ATG3: ExTRI2; PMID 28535855
- AXL: ExTRI2 (2 up, 0 down); PMID 29916547
- BCL2: ExTRI2 (3 up, 0 down); PMID 17660348, 24053669, 31311517
- BDNF: ExTRI2 (4 up, 0 down); PMID 28921568, 26854229, 34785777
- BECN1: ExTRI2 (4 up, 1 down); PMID 23184933, 26026678, 28535855
- BHLHA15: ExTRI2, NTNU Curated (9 up, 0 down); PMID 20816838, 25928148, 17612490, 36618345, 27644325
- BPIFA2: ExTRI2; PMID 25928148
- BRCA1: ExTRI2; PMID 36012375
- CALB1: ExTRI2 (2 up, 0 down); PMID 18809377
- CASP1: ExTRI2 (4 up, 0 down); PMID 27474884, 36801911, 31063235
- CAT (catalase): ExTRI2 (11 up, 0 down); PMID 19247368, 22715395, 21138464, 36627030, 34818599
- CCND1: ExTRI2; PMID 26742428
- CD24: ExTRI2; PMID 24670641
- CD274: ExTRI2 (5 up, 0 down); PMID 32418990, 36918544, 32520957
- CD44: ExTRI2; PMID 24670641
- CD80: ExTRI2; PMID 22504285
- CD86: ExTRI2 (2 up, 0 down); PMID 22504285, 32520957
- CDC6: ExTRI2; PMID 36997866
- CDK11B: ExTRI2; PMID 16987981
- CDK5: ExTRI2; PMID 31888027
- CDK5RAP3: ExTRI2; PMID 23152784
- CEBPA: ExTRI2 (2 up, 0 down); PMID 19490910, 22347525, 28794819
- CEBPB (CCAAT enhancer binding protein beta): ExTRI2; PMID 15102854
- CLDN3: ExTRI2; PMID 32664312
- COL4A1: ExTRI2; PMID 33722606
- CSN2: ExTRI2 (5 up, 0 down); PMID 31199575, 32664312, 28189674
- CXCL12: ExTRI2; PMID 24462680
- CXCL3: ExTRI2, CytReg (3 up, 0 down); PMID 16931790, 24920846
- CXCL8: ExTRI2, TRRUST, CytReg (7 up, 0 down); PMID 16931790, 22696056, 24194940, 19321437
- DDIT3: ExTRI2, TRRUST, NTNU Curated (18 up, 3 down); PMID 17455323, 16757577, 34516310, 33749723, 25857226, 24053669, 31601454, 36705529 and 17 more
- DDIT4L: ExTRI2; PMID 34599932
- DDRGK1: ExTRI2; PMID 30842412
- DLG4: ExTRI2; PMID 38015176
- DNAJB11 (DnaJ heat shock protein family (Hsp40) member B11): ExTRI2 (3 up, 0 down); PMID 21757703, 17709512
- DNAJB9: ExTRI2 (2 up, 0 down); PMID 15882996, 29725981, 16987981, 34719651
- E2F2: ExTRI2; PMID 23529610
- EDEM1: ExTRI2 (5 up, 2 down); PMID 21757703, 16410770, 15890928, 29979959, 14960590, 16987981, 20070307, 22469468 and 1 more
- EDEM2: ExTRI2, TRRUST (2 up, 0 down); PMID 15579471, 21525936
- EGLN3: ExTRI2; PMID 33749723
- EIF2A: ExTRI2; PMID 22128176
- EP300: ExTRI2; PMID 28743992
- ERBB4: ExTRI2; PMID 25713103
- EREG: ExTRI2; PMID 17660348, 24330607, 32446861
- ESR1: ExTRI2, TRRUST, GEREDB (6 up, 0 down); PMID 15882996, 12954762, 15487507, 15351732, 12958656
- ETS1: ExTRI2 (3 up, 0 down); PMID 21423203
- F8: ExTRI2; PMID 21606503
- FASN: ExTRI2, NTNU Curated (6 up, 0 down); PMID 21447637, 22644804, 33222186
- FFAR2: ExTRI2 (2 up, 0 down); PMID 25633224
- FGF21: ExTRI2 (6 up, 2 down); PMID 29157602, 25170079, 33749723
- FKBP11: ExTRI2; PMID 35456020, 35793657
- FN1: ExTRI2; PMID 34318710
- GDF10 (growth differentiation factor 10): ExTRI2 (3 up, 0 down); PMID 14742429, 20816668, 21784843, 14559994
- GDF15: ExTRI2; PMID 33749723
- GFPT2: ExTRI2; PMID 34318710
- GNA12: ExTRI2; PMID 35198058
- GSS (glutathione synthetase): ExTRI2; PMID 22715395
- HCAR2: ExTRI2 (2 up, 0 down); PMID 32039055
- HDAC3: ExTRI2; PMID 25190803
- HEPN1: ExTRI2 (2 up, 0 down); PMID 25448679
- HERPUD1: ExTRI2 (2 up, 0 down); PMID 15598891, 31619316, 18951912
- HIF1A: ExTRI2; PMID 35915851
- HK2: ExTRI2 (2 up, 0 down); PMID 26680227
- HMOX1: ExTRI2 (6 up, 2 down); PMID 25190803, 26678450, 33654072
- HSP90B1: ExTRI2 (5 up, 0 down); PMID 21525936, 17567590, 23485394, 35752087, 20723265
- HSPA5: ExTRI2, TRRUST, GOA, GEREDB (30 up, 2 down); PMID 14718536, 20170659, 12713871, 11779464, 19237191, 34195232, 31619316, 16794188 and 27 more
- IFNB1: ExTRI2, CytReg, GEREDB (7 up, 4 down); PMID 20660350, 26678450, 18412159, 7163978, 21400498, 29445009
- IGF1: GEREDB; PMID 17560942
- IGF2: ExTRI2; PMID 32642868
- IGHE: ExTRI2; PMID 36816476
- IL1B: ExTRI2; PMID 27474884, 25821218
- IL23A (interleukin 23 subunit alpha): ExTRI2 (3 up, 0 down); PMID 31031005, 28674530, 37275851
- IL4: ExTRI2 (2 up, 0 down); PMID 35910793, 34667145
- IL6: ExTRI2, TRRUST, CytReg, GEREDB (15 up, 1 down); PMID 16931790, 12612580, 26491160, 30214606, 28222747, 31187548, 34318710, 12846805 and 6 more
- INS: ExTRI2, NTNU Curated (2 up, 0 down); PMID 21555585, 27356931
- IRAK2: ExTRI2; PMID 23724040
- JAG1: ExTRI2; PMID 34737845
- JAK1: ExTRI2; PMID 37753803
- KLF4: ExTRI2; PMID 19282840
- KLRG1: ExTRI2, GEREDB (2 up, 0 down); PMID 18832700
- LINC00467: ExTRI2; PMID 38127229
- LOX: ExTRI2; PMID 28337298
- MANF (mesencephalic astrocyte derived neurotrophic factor): ExTRI2, NTNU Curated (3 up, 0 down); PMID 23864333, 21757703, 29649564
- MAP1LC3A: ExTRI2; PMID 28667325
- MCL1: ExTRI2 (2 up, 0 down); PMID 32586376, 24367627
- MIA3: ExTRI2; PMID 28039913
- MIR346: ExTRI2 (2 up, 0 down); PMID 22002058
- MMP1: ExTRI2; PMID 29916547
- MMP3 (matrix metallopeptidase 3): ExTRI2 (2 up, 0 down); PMID 29916547, 24351550
- MMP9: ExTRI2 (5 up, 0 down); PMID 34318710, 27725908, 30899368
- MRGPRF: ExTRI2; PMID 30907723
- MUC5AC (mucin 5AC, oligomeric mucus/gel-forming): ExTRI2 (3 up, 0 down); PMID 30336657, 31128106, 33760106
- MUL1: ExTRI2; PMID 36446169
- MYC: ExTRI2 (3 up, 0 down); PMID 31086333, 35453482, 30783083, 27334111
- NCOA3 (nuclear receptor coactivator 3): ExTRI2 (3 up, 0 down); PMID 27109102
- NEDD4L: ExTRI2; PMID 27022162
- NFATC1: ExTRI2; PMID 26193638
- NKX6-1: ExTRI2; PMID 35316840
- NLRP1: ExTRI2; PMID 26086088
- NLRP3: ExTRI2 (11 up, 0 down); PMID 36801911, 35292349, 27474884, 36185574, 31063235
- NOD1: ExTRI2; PMID 37841640
- NOS2: ExTRI2, TRRUST, GEREDB, NTNU Curated (5 up, 1 down); PMID 20637858, 31135066
- NPPB: ExTRI2, TRRUST (2 up, 0 down); PMID 20170659
- NPY: ExTRI2 (2 up, 0 down); PMID 18809377
- OCLN: ExTRI2 (2 up, 0 down); PMID 32664312, 27701635
- OS9: ExTRI2; PMID 29725981
- P4HB: ExTRI2; PMID 20368688, 21111739, 19710472
- PCNA: ExTRI2; PMID 30899368
- PDIA6: ExTRI2; PMID 34719651, 26134454
- PDK1: ExTRI2; PMID 36209899
- PDLIM7: ExTRI2; PMID 19435892
- PGC: ExTRI2; PMID 20816838
- PHGDH: ExTRI2; PMID 36053251
- PHLDA3: ExTRI2 (2 up, 0 down); PMID 25966993, 31492921
- PIK3R3: ExTRI2; PMID 26633383
- PKD1: ExTRI2; PMID 36270750
- PKM: ExTRI2; PMID 30178863
- POU2AF1: ExTRI2, NTNU Curated; PMID 17709512, 24688485
- PPARG: ExTRI2 (2 up, 0 down); PMID 25223794, 22347525, 30111834
- PPP1R15A (protein phosphatase 1 regulatory subunit 15A): ExTRI2 (5 up, 0 down); PMID 19561079, 26134454, 14742429, 26584763, 35752087, 21385877
- PRAP1: ExTRI2; PMID 29916547
- PRKAR2B: ExTRI2; PMID 31986411
- PRKD1: ExTRI2; PMID 36270750
- PRLR: ExTRI2; PMID 25713103
- PRNP: ExTRI2, TRRUST (2 up, 0 down); PMID 23737521, 28205568, 23497519
- PTGES: ExTRI2; PMID 31320508
- PTGS2: ExTRI2; PMID 31320508, 28555054
- PTH: ExTRI2; PMID 23235147
- PTH1R: ExTRI2, NTNU Curated (4 up, 0 down); PMID 23235147
- PTPRN: ExTRI2; PMID 29367761
- PYY: ExTRI2; PMID 32397573
- RAD51: ExTRI2; PMID 36012375
- RARB: ExTRI2; PMID 33481054
- RBFOX2: ExTRI2; PMID 25078688
- RIGI: ExTRI2; PMID 37355006
- RIPK1: ExTRI2; PMID 27929749
- RNF20: ExTRI2 (2 up, 0 down); PMID 37091242, 36371755
- RRM2: ExTRI2; PMID 36997866
- SCD (stearoyl-CoA desaturase): ExTRI2 (4 up, 0 down); PMID 34105254, 29380937, 32967957, 29381485
- SEC61A1: ExTRI2; PMID 21757703, 27895727
- SEL1L: ExTRI2; PMID 29725981
- SERPINE1: ExTRI2 (2 up, 0 down); PMID 33336157
- SERPINH1: ExTRI2; PMID 34676004
- SESN2: ExTRI2; PMID 26930721
- SIRPA: ExTRI2; PMID 34667145
- SIRT1: ExTRI2; PMID 26499802
- SLC33A1: ExTRI2; PMID 22787145
- SLC38A1: ExTRI2; PMID 25957749
- SLC5A1: ExTRI2; PMID 37502997
- SLC7A1: ExTRI2; PMID 20408811
- SNAI1: ExTRI2 (3 up, 0 down); PMID 34318710, 25280941, 28332555
- SOD1: ExTRI2 (3 up, 1 down); PMID 22715395, 36627030, 30905731
- SOD2: ExTRI2, TRRUST (2 up, 0 down); PMID 17192397, 22715395
- SP7: ExTRI2 (2 up, 0 down); PMID 21415858
- SPTLC2: ExTRI2; PMID 35513574
- SREBF1 (sterol regulatory element binding transcription factor 1): ExTRI2 (2 up, 0 down); PMID 21447637
- SST (somatostatin): ExTRI2; PMID 18809377
- STARD5: ExTRI2, NTNU Curated (2 up, 0 down); PMID 23053693
- STAT3: ExTRI2 (2 up, 0 down); PMID 28082079, 33513694
- STAT5A: ExTRI2; PMID 37753803
- SYK: ExTRI2; PMID 38056196
- SYVN1: ExTRI2 (6 up, 1 down); PMID 37224754, 18664523, 33654072, 17967421, 30475171, 24636985, 15572843
- TCP1: ExTRI2; PMID 26174230
- TFEB: ExTRI2; PMID 32597296
- THBS1: ExTRI2; PMID 34667145
- TIGIT: ExTRI2; PMID 35982235
- TIMD4: ExTRI2; PMID 37368951
- TJP1: ExTRI2 (2 up, 0 down); PMID 32664312, 27701635
- TLR4: ExTRI2; PMID 31601454
- TNF: ExTRI2 (2 up, 0 down); PMID 25821218, 32673694, 30612139
- TNFRSF10B: ExTRI2 (2 up, 0 down); PMID 20003459
- TNFSF11: ExTRI2, NTNU Curated (3 up, 0 down); PMID 23235147, 37509086, 26403762
- TRIB3: ExTRI2; PMID 24291486
- TTLL6: ExTRI2; PMID 35333353
- TXNDC5: ExTRI2; PMID 26683792, 33691254
- UBA5: ExTRI2; PMID 23152784
- UCP2: ExTRI2; PMID 33162463
- UFL1: ExTRI2; PMID 23152784
- UFM1: ExTRI2; PMID 23152784
- VCAM1: ExTRI2 (2 up, 2 down); PMID 21138840, 31499005, 22427205
- VEGFA: ExTRI2, TRRUST, GEREDB, NTNU Curated (10 up, 2 down); PMID 20824063, 20221394, 27133203, 33789142, 27701635, 34667145, 27032713, 26572862 and 2 more
- WFS1 (wolframin ER transmembrane glycoprotein): ExTRI2, TRRUST (2 up, 0 down); PMID 16539657, 16950141, 30335496
- ZC3H15: ExTRI2 (2 up, 0 down); PMID 37841640

Repressed targets (76):
- ABCA12 (ATP binding cassette subfamily A member 12): ExTRI2; PMID 19282840
- ACTN3 (actinin alpha 3): ExTRI2; PMID 32451822
- ADIPOQ (adiponectin, C1Q and collagen domain containing): ExTRI2 (0 up, 2 down); PMID 33393852
- ALDH1A3 (aldehyde dehydrogenase 1 family member A3): ExTRI2; PMID 35316840
- APOB (apolipoprotein B): ExTRI2; PMID 21064031
- ARX (aristaless related homeobox): ExTRI2; PMID 35316840
- BAX (BCL2 associated X, apoptosis regulator): ExTRI2; PMID 30899368
- BBC3 (BCL2 binding component 3): ExTRI2 (1 up, 3 down); PMID 34636989, 24291486
- BNIP3 (BCL2 interacting protein 3): ExTRI2; PMID 36185574
- CASP3 (caspase 3): ExTRI2 (1 up, 1 down); PMID 24973711, 25568320
- CCL2 (C-C motif chemokine ligand 2): ExTRI2, TRRUST, CytReg (2 up, 2 down); PMID 16931790, 28065589
- CDH1 (cadherin 1): ExTRI2 (0 up, 2 down); PMID 25280941
- CDH5 (cadherin 5): ExTRI2; PMID 19416856
- CDKN1A (cyclin dependent kinase inhibitor 1A): ExTRI2; PMID 35153829
- CDKN1B (cyclin dependent kinase inhibitor 1B): ExTRI2; PMID 35153829
- CENPF (centromere protein F): ExTRI2 (0 up, 2 down); PMID 32973403
- CLYBL (citramalyl-CoA lyase): NTNU Curated (0 up, 2 down); PMID 11340165
- CNN1 (calponin 1): ExTRI2 (1 up, 2 down); PMID 26315405
- COL1A1 (collagen type I alpha 1 chain): ExTRI2; PMID 26472223
- CORO1A (coronin 1A): ExTRI2; PMID 35153829
- CTNNB1 (catenin beta 1): ExTRI2 (1 up, 2 down); PMID 23603388, 27472396, 31350332
- CXCL10 (C-X-C motif chemokine ligand 10): ExTRI2; PMID 28065589
- CYP1A2 (cytochrome P450 family 1 subfamily A member 2): ExTRI2; PMID 22291093
- CYP2E1 (cytochrome P450 family 2 subfamily E member 1): ExTRI2 (1 up, 1 down); PMID 35145060, 22291093
- CYP7A1 (cytochrome P450 family 7 subfamily A member 1): ExTRI2 (1 up, 2 down); PMID 28039331
- DSP (desmoplakin): ExTRI2 (0 up, 3 down); PMID 33106375
- E2F1 (E2F transcription factor 1): ExTRI2 (0 up, 2 down); PMID 30452881
- ERN1 (endoplasmic reticulum to nucleus signaling 1): ExTRI2, TRRUST (4 up, 11 down); PMID 20513357, 34636989, 21555585, 25844898, 26254280, 29062910, 29206200, 33219328 and 8 more
- ERN2 (endoplasmic reticulum to nucleus signaling 2): ExTRI2 (1 up, 4 down); PMID 24242955, 24812669, 29511123, 25600960
- ERP29 (endoplasmic reticulum protein 29): ExTRI2, TRRUST, GEREDB (0 up, 3 down); PMID 19265690
- FBXW7 (F-box and WD repeat domain containing 7): ExTRI2; PMID 30783083
- FOXO1 (forkhead box O1): ExTRI2 (1 up, 4 down); PMID 22337954, 28667325, 35316840, 29129613, 23337584, 22529213
- G6PC1 (glucose-6-phosphatase catalytic subunit 1): ExTRI2; PMID 23508570
- GCG (glucagon): ExTRI2 (1 up, 1 down); PMID 23493568, 35316840
- GPT (glutamic--pyruvic transaminase): ExTRI2; PMID 34170527
- H2AX (H2A.X variant histone): ExTRI2; PMID 28082079
- ICAM1 (intercellular adhesion molecule 1): ExTRI2 (0 up, 2 down); PMID 21138840
- IFNA1 (interferon alpha 1): ExTRI2 (2 up, 1 down); PMID 28408069, 36053251
- IL10 (interleukin 10): ExTRI2; PMID 37999823
- IRX2 (iroquois homeobox 2): ExTRI2; PMID 35316840
- JUN (Jun proto-oncogene, AP-1 transcription factor subunit): ExTRI2; PMID 31135066
- KLRK1 (killer cell lectin like receptor K1): ExTRI2; PMID 28747426
- LAG3 (lymphocyte activating 3): ExTRI2; PMID 37857190
- LEP (leptin): ExTRI2 (1 up, 1 down); PMID 33393852
- MAFA (MAF bZIP transcription factor A): ExTRI2 (0 up, 2 down); PMID 20349222
- MAP3K5 (mitogen-activated protein kinase kinase kinase 5): ExTRI2; PMID 26796273
- MAPK14 (mitogen-activated protein kinase 14): ExTRI2; PMID 25568320
- MICA (MHC class I polypeptide-related sequence A): ExTRI2 (0 up, 3 down); PMID 30452881
- MIR34A (microRNA 34a): ExTRI2; PMID 36831485
- MIR378A (microRNA 378a): ExTRI2 (0 up, 2 down); PMID 38203358
- MTOR (mechanistic target of rapamycin kinase): ExTRI2 (2 up, 1 down); PMID 26633383, 29499909
- MUC2 (mucin 2, oligomeric mucus/gel-forming): ExTRI2; PMID 31170431
- MUC5B (mucin 5B, oligomeric mucus/gel-forming): ExTRI2 (1 up, 1 down); PMID 30973754, 30336657
- NFE2L2 (NFE2 like bZIP transcription factor 2): ExTRI2 (4 up, 6 down); PMID 30619478, 35350536, 37224754, 33654072, 25190803
- OLR1 (oxidized low density lipoprotein receptor 1): ExTRI2 (0 up, 2 down); PMID 25923692
- PDX1 (pancreatic and duodenal homeobox 1): ExTRI2 (1 up, 3 down); PMID 20349222, 35316840
- PIN1 (peptidylprolyl cis/trans isomerase, NIMA-interacting 1): ExTRI2; PMID 27334111
- PLCB3 (phospholipase C beta 3): ExTRI2; PMID 35862006
- PPP1R15B (protein phosphatase 1 regulatory subunit 15B): ExTRI2 (1 up, 1 down); PMID 26031337
- PRDM1 (PR/SET domain 1): ExTRI2 (1 up, 3 down); PMID 36618345, 15345222, 23220434, 22692508, 24659989
- PRKCD (protein kinase C delta): ExTRI2; PMID 35862006
- PTEN (phosphatase and tensin homolog): ExTRI2; PMID 31077568
- PTGER4 (prostaglandin E receptor 4): ExTRI2, TRRUST; PMID 23300802
- RHOA (ras homolog family member A): ExTRI2; PMID 27701635
- S1PR1 (sphingosine-1-phosphate receptor 1): ExTRI2; PMID 24812669
- SLC38A2 (solute carrier family 38 member 2): ExTRI2; PMID 37054944
- SNCA (synuclein alpha): ExTRI2 (0 up, 2 down); PMID 31135066, 25737695
- TGFB1 (transforming growth factor beta 1): ExTRI2 (2 up, 3 down); PMID 32031621, 35292349, 26472223, 35765067, 26315405
- TH (tyrosine hydroxylase): ExTRI2 (1 up, 2 down); PMID 36839245, 25737695
- TOP2A (DNA topoisomerase II alpha): ExTRI2 (1 up, 1 down); PMID 36997866, 23144714
- TP53 (tumor protein p53): ExTRI2; PMID 31506423, 30473215, 29057323
- TXNIP (thioredoxin interacting protein): ExTRI2; PMID 37742607, 25249581
- UCP1 (uncoupling protein 1): ExTRI2 (5 up, 1 down); PMID 26568450, 29339762
- ULBP1 (UL16 binding protein 1): ExTRI2; PMID 28747426
- WNT10B (Wnt family member 10B): ExTRI2, NTNU Curated (0 up, 6 down); PMID 23603388, 27055562
- XIAP (X-linked inhibitor of apoptosis): ExTRI2 (0 up, 3 down); PMID 33453047

Targets with no sign in the literature, given a positive sign by the database's default rules (38):
- AR (androgen receptor): ExTRI2; PMID 31804970
- ATF6 (activating transcription factor 6): ExTRI2; PMID 27356931
- DGAT2 (diacylglycerol O-acyltransferase 2): ExTRI2; PMID 36438823
- DNAJC14 (DnaJ heat shock protein family (Hsp40) member C14): ExTRI2; PMID 15882996
- DNAJC3 (DnaJ heat shock protein family (Hsp40) member C3): ExTRI2; PMID 21757703
- EIF2AK3 (eukaryotic translation initiation factor 2 alpha kinase 3): ExTRI2; PMID 27356931
- EOMES (eomesodermin): ExTRI2; PMID 25941601
- ERLIN2 (ER lipid raft associated 2): ExTRI2; PMID 22681620
- GAD1 (glutamate decarboxylase 1): TRRUST; PMID 18335162
- GH1 (growth hormone 1): ExTRI2; PMID 9625363
- GPX8 (glutathione peroxidase 8 (putative)): ExTRI2; PMID 31857233
- HAS2 (hyaluronan synthase 2): ExTRI2; PMID 28555054
- HSPA1A (heat shock protein family A (Hsp70) member 1A): TRRUST; PMID 17404501
- ID1 (inhibitor of DNA binding 1): ExTRI2; PMID 28847931
- IL13 (interleukin 13): ExTRI2; PMID 30355343
- IL5 (interleukin 5): ExTRI2; PMID 30355343
- ITGA2 (integrin subunit alpha 2): ExTRI2; PMID 36306618
- MALAT1 (metastasis associated lung adenocarcinoma transcript 1): ExTRI2; PMID 32323831
- MYOD1 (myogenic differentiation 1): ExTRI2; PMID 31888027
- NEUROD1 (neuronal differentiation 1): ExTRI2; PMID 28847931
- NOS3 (nitric oxide synthase 3): ExTRI2; PMID 29352987
- PADI1 (peptidyl arginine deiminase 1): ExTRI2; PMID 31619316
- PARK7 (Parkinsonism associated deglycase): ExTRI2; PMID 34514445, 23447676
- PDCD1 (programmed cell death 1): ExTRI2; PMID 31031094
- POMC (proopiomelanocortin): ExTRI2; PMID 9625363
- RAB9A (RAB9A, member RAS oncogene family): ExTRI2; PMID 30881034
- RELA (RELA proto-oncogene, NF-kB subunit): ExTRI2; PMID 25368386
- RUNX2 (RUNX family transcription factor 2): ExTRI2, NTNU Curated; PMID 21907184
- SEC16B (SEC16 homolog B, endoplasmic reticulum export factor): ExTRI2; PMID 32815086
- SNAI2 (snail family transcriptional repressor 2): ExTRI2; PMID 28332555
- SYT1 (synaptotagmin 1): ExTRI2; PMID 30430692
- TAP1 (transporter 1, ATP binding cassette subfamily B member): ExTRI2; PMID 22002058
- TBX21 (T-box transcription factor 21): ExTRI2; PMID 25941601
- TCF3 (transcription factor 3): ExTRI2; PMID 28332555
- TRPM7 (transient receptor potential cation channel subfamily M member 7): ExTRI2; PMID 37841640
- WT1 (WT1 transcription factor): ExTRI2; PMID 37025896
- ZEB2 (zinc finger E-box binding homeobox 2): ExTRI2; PMID 28332555
- ZHX2 (zinc fingers and homeoboxes 2): ExTRI2, TRRUST; PMID 22078940
